USP17L18 (Homo sapiens): relations recorded in Comparative Toxicogenomics Database

USP17L18 is affected by cadmium atom [PMID 35301059]; methylisothiazolinone [PMID 31629900].